Regulon: ArgR regulon
Species: Chlamydophila pneumoniae AR39
Database: RegPrecise 3
Biological process: Arginine biosynthesis
Effector: Arginine
Regulator family: ArgR
Regulator locus tag: CP0574
Regulog: ArgR - Chlamydiales
Regulator type: Transcription factor
Regulation mode: repressor
Size: 2 genes in 1 operons
Method: comparative genomics reconstruction; positions are relative to the first gene's start codon

Regulated operons:
Operon glnP-glnQ
  Sites: ATTGCATAAATATGATTT at -49 (score 5.2); TATAAATAAATATGCATA at -28 (score 5.2)
  glnP (CP0575): amino acid ABC transporter, permease protein
  glnQ (CP0576): amino acid ABC transporter, ATP-binding protein
